ITGB2 (integrin, beta 2 (complement component 3 receptor 3 and 4 subunit))
Signalling relations curated in SPIKE. Organism: Homo sapiens.

- Member of: Mac-R1 (complex); Integrins, beta (family)
- Upstream: SPI1 activates (+) ITGB2 by transcription regulation [Rosmarin 2005, PMID 15676205]
- Upstream: SPI1 regulates (effect not stated) ITGB2 by transcription regulation [Rosmarin 1995, PMID 7846055]
- Interacts with: COPS3 (IP) [PMID 10766246, 16189514]; FHL2 (IP) [PMID 16713569]; RANBP9 [PMID 14722085]; ICAM4 (IP) [PMID 16189514]; MAPK8IP1 [PMID 12606711]; RABGAP1 [PMID 12606711]; CYTH1 [PMID 17321526]; PTK2 (IP) [PMID 16189514]; GULP1 [PMID 12606711]; EPS8 [PMID 12606711]; ILK (IP) [PMID 16189514]; RDX [PMID 17321526]; CD82 (IP) [PMID 16189514]; ICAM2 (IP) [PMID 16189514]; ESM1 (IP) [PMID 16189514]; CD14 (IP) [PMID 16189514]; ICAM1 (IP) [PMID 16189514]; SYK (Y2H) [PMID 17145710]; ANKS1B [PMID 12606711]; RACK1 (IP) [PMID 16189514]